Ortholog: uncharacterized protein
KEGG ortholog K09702

## Genes in model organisms
* Saccharomyces cerevisiae (budding yeast): REE1
